3-hydroxypimeloyl-ACP-methyl-esters (cpd22065) in ModelSEED biochemistry

formula C22H38N3O12PR2S, charge 0; SMILES *[NH2+][C@@H](COP(=O)([O-])OCC(C)(C)[C@@H](O)C(=O)NCCC(=O)NCCSC(=O)C[C@H](O)CCCC(=O)OC)C(*)=O

Synonyms: a (3R)-3-hydroxypimeloyl-[acp] methyl ester; a 3-hydroxypimeloyl-[acp] methyl ester; a 3-hydroxypimeloyl-[acyl-carrier protein] methyl ester; a 3-hydroxypimelyl-[acp] methyl ester; a 3-hydroxypimelyl-[acyl-carrier protein] methyl ester

MetaCyc 3-hydroxypimeloyl-ACP-methyl-esters

Formed in:
- NADPH + H+ + 3-Ketopimeloyl-ACP-methyl-esters <=> NADP + 3-hydroxypimeloyl-ACP-methyl-esters (rxn21861, EC 1.1.1.100)
Consumed in:
- 3-hydroxypimeloyl-ACP-methyl-esters <=> H2O + Enoylpimeloyl-ACP-methyl-esters (rxn21862, EC 4.2.1.59)